Pathway: L-proline biosynthesis
Organism: Synechococcus elongatus (strain ATCC 33912 / PCC 7942 / FACHB-805) (Anacystis nidulans R2)

Class: Amino-acid biosynthesis

Sub-pathway: L-glutamate 5-semialdehyde from L-glutamate
Step 1 of 2: Glutamate 5-kinase, gene proB (Synpcc7942_2197), UniProt Q31L42, EC 2.7.2.11
  L-glutamate + ATP = L-glutamyl 5-phosphate + ADP [RHEA:14877]
  Location: Cytoplasm
  Function: Catalyzes the transfer of a phosphate group to glutamate to form L-glutamate 5-phosphate.
  Evidence for the pathway: by sequence model
Step 2 of 2: Gamma-glutamyl phosphate reductase, gene proA (Synpcc7942_2265), UniProt Q31KX4, EC 1.2.1.41
  L-glutamate 5-semialdehyde + phosphate + NADP(+) = L-glutamyl 5-phosphate + NADPH + H(+) [RHEA:19541]
  Location: Cytoplasm
  Function: Catalyzes the NADPH-dependent reduction of L-glutamate 5-phosphate into L-glutamate 5-semialdehyde and phosphate. The product spontaneously undergoes cyclization to form 1-pyrroline-5-carboxylate.
  Evidence for the pathway: by sequence model
